# 9H-carbazole,NADH:oxygen oxidoreductase (2,3-hydroxylating)
KEGG reaction R05414

Equation
Carbazole + Oxygen + NADH + H+ <=> 2'-Aminobiphenyl-2,3-diol + NAD+

Compounds
NAD+ (C00003, C21H28N7O14P2)
NADH (C00004, C21H29N7O14P2)
Oxygen (C00007, O2)
H+ (C00080, H)
Carbazole (C08060, C12H9N)
2'-Aminobiphenyl-2,3-diol (C08061, C12H11NO2)

Substrate-product pairs
NAD+ / NADH (RC00001)
Carbazole / 2'-Aminobiphenyl-2,3-diol (RC01370)

Pathways
Dioxin degradation (map00621)
Metabolic pathways (map01100)
Microbial metabolism in diverse environments (map01120)
Degradation of aromatic compounds (map01220)

Modules
Carbazole degradation, carbazole => 2-oxopent-4-enoate + anthranilate (M00544)

Enzymes
carbazole 1,9a-dioxygenase (EC 1.14.12.22)

Orthologs
carbazole 1,9a-dioxygenase (carAa, K15751)
carbazole 1,9a-dioxygenase ferredoxin component (carAc, K15752)
carbazole 1,9a-dioxygenase ferredoxin reductase component (carAd, K15753)

Comment
NADPH (see R09512)

Cross-references
RHEA: 27841
